3,4-dimethyl-2,5-hexanedione
Rattus norvegicus, Comparative Toxicogenomics Database, MeSH C039195

Effects on cell and tissue processes:
- 3,4-dimethyl-2,5-hexanedione results in decreased anterograde axonal protein transport, in Optic Nerve, Axons (PMID 7991216)
- [3,4-dimethyl-2,5-hexanedione results in decreased anterograde axonal protein transport] which results in decreased transport of NEFL protein, in Optic Nerve, Axons (PMID 7991216)
- [3,4-dimethyl-2,5-hexanedione results in decreased anterograde axonal protein transport] which results in decreased transport of NEFM protein, in Optic Nerve, Axons (PMID 7991216)
